A drug

[Properties]
* Formula: C27H30N4O4. C4H4O4
* Exact mass: 590.2377
* Mol weight: 590.62

[Efficacy]
* Anticoagulant, Antithrombotic, Factor Xa inhibitor

[Targets]
* F10a

[Pathways of the targets]
* Complement and coagulation cascades (hsa04610)

[Class]
* Blood modifier agent
* DG01950  Antithrombotic agent
* DG01662  Factor Xa inhibitor

This drug is Darexaban maleate (JAN).
KEGG drug D09817
Also called: YM150

[Classification]
* Drug groups > Blood modifier agent > DG01950  Antithrombotic agent > DG01662  Factor Xa inhibitor
* Target-based classification of drugs > Peptidases and inhibitors > Serine peptidases > Chymotrypsin family > F10a

[Cross-references]
* PubChem: 124490557
* LigandBox: D09817
